Pathway figure: Emerging Roles for Non-canonical NFKB Signaling in the Modulation of Inflammatory Bowel Disease Pathobiology
Paper: Emerging Roles for Non-canonical NF-κB Signaling in the Modulation of Inflammatory Bowel Disease Pathobiology. Dylan K. McDaniel, et al. Inflamm Bowel Dis. ;22(9):2265-2279. PMC4992436, F2
Candidate Homo sapiens genes, from OCR of the figure and alias matching: TRAF3, TRAF2, RELB, CXCL13, CXCL12
Candidate Mus musculus genes, from OCR of the figure and alias matching: Traf3, Traf2, Relb, Cxcl13, Cxcl12

Caption: NF-κB inducing kinase (NIK) is constantly being translated. However, under normal unstimulated conditions, NIK is ubiquitinated and degraded via the TRAF3/TRAF2/cIAP1/cIAP2 complex. Upon stimulation by TNF family ligands, this complex is degraded via K48 ubiquitination, which allows NIK to interact with and phosphorylate IKKα. IKKα then phosphorylates p100, leading to its cleavage to p52. The processing of p100 allows the RelB/p52 dimer to enter the nucleus and initiate transcription of non-canonical NF-κB associated genes, such as CXCL12 and CXCL13.
